MNXR97866: Enoyl-[acyl-carrier-protein] reductase (NADPH) (n-C6:0)

Reaction: NADP(+) + Hexanoyl-[acp] = Trans-Hex-2-enoyl-[acyl-carrier protein] + NADPH
Not balanced or not checked.
Compounds:
- NADP(+) (MNXM5; chebi:58349), C21H25N7O17P3, charge -3, SMILES NC(=O)C1=CC=C[N+]([C@@H]2O[C@H](COP(=O)([O-])OP(=O)([O-])OC[C@H]3O[C@@H](N4C=NC5=C4N=CN=C5N)[C@H](OP(=O)([O-])[O-])[C@@H]3O)[C@@H](O)[C@H]2O)=C1
- Hexanoyl-[acp] (MNXM728619; chebi:5704), C6H11OS*, charge 0, SMILES [*]SC(=O)CCCCC
- Trans-Hex-2-enoyl-[acyl-carrier protein] (MNXM728713; biggM:thex2eACP), C17H29N2O8PS*, charge -1, SMILES [*]OP(=O)([O-])OCC(C)(C)C(O)C(=O)NCCC(=O)NCCSC(=O)/C=C/CCC
- NADPH (MNXM738702; chebi:57783), C21H26N7O17P3, charge -4, SMILES NC(=O)C1=CN([C@@H]2O[C@H](COP(=O)([O-])OP(=O)([O-])OC[C@H]3O[C@@H](N4C=NC5=C4N=CN=C5N)[C@H](OP(=O)([O-])[O-])[C@@H]3O)[C@@H](O)[C@H]2O)C=CC1
EC numbers: 2.3.1.86 (fatty-acyl-CoA synthase system)

The same reaction in each source database:
- BiGG EAR60y (Enoyl-[acyl-carrier-protein] reductase (NADPH) (n-C6:0)): Hexanoyl-ACP (n-C6:0ACP) + Nicotinamide adenine dinucleotide phosphate = H+ + Nicotinamide adenine dinucleotide phosphate - reduced + Trans-Hex-2-enoyl-[acyl-carrier protein]
- BiGG EAR60y_1 (Enoyl-[acyl-carrier-protein] reductase (NADPH) (n-C6:0)): Hexanoyl-ACP (n-C6:0ACP) + Nicotinamide adenine dinucleotide phosphate = H+ + Nicotinamide adenine dinucleotide phosphate - reduced + Trans-Hex-2-enoyl-[acyl-carrier protein]
